Quercetin (part 9 of 11)
Rattus norvegicus, Comparative Toxicogenomics Database, MeSH D011794

- Quercetin inhibits the reaction [[Streptozocin results in decreased lipid homeostasis] which results in increased abundance of Fatty Acids, Nonesterified], in Liver (PMID 23647015)
- Quercetin inhibits the reaction [[Streptozocin results in decreased lipid homeostasis] which results in increased abundance of Triglycerides], in Serum (PMID 23647015)
- Quercetin inhibits the reaction [[Streptozocin results in decreased lipid homeostasis] which results in increased abundance of Triglycerides], in Liver (PMID 23647015)
- Quercetin results in increased lipid homeostasis, in Serum (PMID 18551111)
- [Quercetin results in increased lipid homeostasis] which results in decreased abundance of Cholesterol, in Serum (PMID 18551111)
- [Quercetin results in increased lipid homeostasis] which results in decreased abundance of Fatty Acids, Nonesterified, in Serum (PMID 18551111)
- [Quercetin results in increased lipid homeostasis] which results in decreased abundance of Triglycerides, in Serum (PMID 18551111)
- Polylactic Acid-Polyglycolic Acid Copolymer promotes the reaction [Quercetin inhibits the reaction [Chlorpyrifos results in increased lipid oxidation]], in Liver (PMID 29667781)
- Polylactic Acid-Polyglycolic Acid Copolymer promotes the reaction [Quercetin inhibits the reaction [[Chlorpyrifos results in increased lipid oxidation] which results in increased abundance of Malondialdehyde]], in Liver (PMID 29667781)
- Quercetin inhibits the reaction [2-amino-1-methyl-6-phenylimidazo(4,5-b)pyridine results in increased lipid oxidation], in Plasma (PMID 10647909)
- Quercetin inhibits the reaction [[2-amino-1-methyl-6-phenylimidazo(4,5-b)pyridine results in increased lipid oxidation] which results in increased abundance of Malondialdehyde], in Plasma (PMID 10647909)
- Quercetin inhibits the reaction [Cadmium Chloride results in increased lipid oxidation], in Kidney (PMID 38071864)
- Quercetin inhibits the reaction [[Cadmium results in increased lipid oxidation] which results in increased abundance of Malondialdehyde], in Liver (PMID 35714484)
- Quercetin inhibits the reaction [[Cadmium results in increased lipid oxidation] which results in increased abundance of Malondialdehyde], in Kidney (PMID 36052148)
- Quercetin inhibits the reaction [Chlorpyrifos results in increased lipid oxidation], in Liver (PMID 29667781)
- Quercetin inhibits the reaction [[Chlorpyrifos results in increased lipid oxidation] which results in increased abundance of Malondialdehyde], in Liver (PMID 29667781)
- Quercetin inhibits the reaction [[Ciprofloxacin results in increased lipid oxidation] which results in increased abundance of Malondialdehyde], in Kidney (PMID 25929518)
- Quercetin inhibits the reaction [cypermethrin results in increased lipid oxidation], in Lung (PMID 35876585)
- Quercetin inhibits the reaction [[cypermethrin results in increased lipid oxidation] which results in increased abundance of Malondialdehyde], in Lung (PMID 35876585)
- Quercetin inhibits the reaction [Dietary Fats results in increased lipid oxidation], in Serum (PMID 30372826)
- Quercetin inhibits the reaction [[Dietary Fats results in increased lipid oxidation] which results in increased abundance of Thiobarbituric Acid Reactive Substances], in Serum (PMID 30372826)
- Quercetin inhibits the reaction [[Diethylhexyl Phthalate results in increased lipid oxidation] which results in increased abundance of Malondialdehyde], in Testis (PMID 25882133)
- Quercetin inhibits the reaction [[Diethylnitrosamine co-treated with 2-Acetylaminofluorene] results in increased lipid oxidation], in Liver (PMID 18404532)
- Quercetin inhibits the reaction [[[Diethylnitrosamine co-treated with 2-Acetylaminofluorene] results in increased lipid oxidation] which results in increased abundance of Malondialdehyde], in Liver (PMID 18404532)
- Quercetin inhibits the reaction [Doxorubicin results in increased lipid oxidation], in Kidney (PMID 25411067)
- Quercetin inhibits the reaction [[Doxorubicin results in increased lipid oxidation] which results in increased abundance of Malondialdehyde], in Kidney (PMID 25411067)
- Quercetin inhibits the reaction [estradiol 3-benzoate results in increased lipid oxidation], in Testis (PMID 24316378)
- Quercetin inhibits the reaction [[estradiol 3-benzoate results in increased lipid oxidation] which results in increased abundance of Thiobarbituric Acid Reactive Substances], in Testis (PMID 24316378)
- Quercetin inhibits the reaction [Ethanol results in increased lipid oxidation], in Stomach (PMID 18506933)
- Quercetin inhibits the reaction [[Ethanol results in increased lipid oxidation] which results in increased abundance of Thiobarbituric Acid Reactive Substances], in Stomach (PMID 18506933)
- Quercetin inhibits the reaction [Glyphosate results in increased lipid oxidation], in Liver (PMID 30821249)
- Quercetin inhibits the reaction [[Glyphosate results in increased lipid oxidation] which results in increased abundance of Malondialdehyde], in Liver (PMID 30821249)
- Quercetin inhibits the reaction [Isoproterenol results in increased lipid oxidation], in Heart (PMID 25537132, 27527349)
- Quercetin inhibits the reaction [[Isoproterenol results in increased lipid oxidation] which results in increased abundance of Lipid Peroxides], in Heart (PMID 25537132)
- Quercetin inhibits the reaction [[Isoproterenol results in increased lipid oxidation] which results in increased abundance of Malondialdehyde], in Heart (PMID 27527349)
- Quercetin inhibits the reaction [[Isoproterenol results in increased lipid oxidation] which results in increased abundance of Thiobarbituric Acid Reactive Substances], in Heart (PMID 25537132)
- Quercetin inhibits the reaction [Lipopolysaccharides results in increased lipid oxidation], in Brain (PMID 11401418)
- Quercetin inhibits the reaction [[Lipopolysaccharides results in increased lipid oxidation] which results in increased abundance of Malondialdehyde], in Brain (PMID 11401418)
- Quercetin inhibits the reaction [[NADP co-treated with adenosine diphosphate-ferric chelate] results in increased lipid oxidation], in Microsomes, Liver (PMID 12738181)
- Quercetin inhibits the reaction [[[NADP co-treated with adenosine diphosphate-ferric chelate] results in increased lipid oxidation] which results in increased abundance of Thiobarbituric Acid Reactive Substances], in Microsomes, Liver (PMID 12738181)
- Quercetin inhibits the reaction [[Oxygen deficiency co-treated with Glucose deficiency] results in increased lipid oxidation], in Penis (PMID 23758074)
- Quercetin inhibits the reaction [[[Oxygen deficiency co-treated with Glucose deficiency] results in increased lipid oxidation] which results in increased abundance of Malondialdehyde], in Penis (PMID 23758074)
- Quercetin inhibits the reaction [[[Petroleum results in increased abundance of Volatile Organic Compounds] which results in increased lipid oxidation] which results in increased abundance of Malondialdehyde], in Placenta (PMID 38387710)
- Quercetin inhibits the reaction [sodium arsenite results in increased lipid oxidation], in Testis (PMID 25539033)
- Quercetin inhibits the reaction [[sodium arsenite results in increased lipid oxidation] which results in increased abundance of Thiobarbituric Acid Reactive Substances], in Testis (PMID 25539033)
- Quercetin inhibits the reaction [[Sodium Fluoride results in increased lipid oxidation] which results in increased abundance of Malondialdehyde], in Prefrontal Cortex (PMID 39613240)
- Quercetin inhibits the reaction [Streptozocin results in increased lipid oxidation], in Liver (PMID 16177186, 26286521)
- Quercetin inhibits the reaction [[Streptozocin results in increased lipid oxidation] which results in increased abundance of Malondialdehyde], in Liver (PMID 26286521)
- Quercetin inhibits the reaction [[Streptozocin results in increased lipid oxidation] which results in increased abundance of Thiobarbituric Acid Reactive Substances], in Liver (PMID 16177186)
- Quercetin inhibits the reaction [[Vehicle Emissions results in increased abundance of Particulate Matter] which results in increased lipid oxidation], in Kidney Cortex (PMID 34751495)
- Quercetin inhibits the reaction [[[Vehicle Emissions results in increased abundance of Particulate Matter] which results in increased lipid oxidation] which results in increased abundance of Malondialdehyde], in Kidney Cortex (PMID 34751495)
- Quercetin inhibits the reaction [[Vincristine results in increased lipid oxidation] which results in increased abundance of Malondialdehyde], in Liver (PMID 36808657)
- Quercetin results in decreased lipid oxidation, in Liver (PMID 25339115)
- Quercetin results in decreased lipid oxidation, in Mitochondria, Liver (PMID 24613711)
- Quercetin results in decreased lipid oxidation, in Esophagus (PMID 18547560)
- [Quercetin results in decreased lipid oxidation] which results in decreased abundance of Malondialdehyde, in Esophagus (PMID 18547560)
- [Quercetin results in decreased lipid oxidation] which results in decreased abundance of Thiobarbituric Acid Reactive Substances, in Mitochondria, Liver (PMID 24613711)
- Quercetin results in increased lipid oxidation, in Kidney (PMID 25411067)
- [Quercetin results in increased lipid oxidation] which results in increased abundance of Malondialdehyde, in Kidney (PMID 25411067)
- Quercetin inhibits the reaction [[Amphetamine co-treated with Rotenone] affects locomotion involved in locomotory behavior] (PMID 23357119)
- Quercetin inhibits the reaction [[Apomorphine co-treated with Rotenone] affects locomotion involved in locomotory behavior] (PMID 23357119)
- Quercetin inhibits the reaction [Sodium Fluoride results in decreased locomotory exploration behavior] (PMID 39613240)
- Quercetin results in decreased lymphocyte migration, in Lung (PMID 27525872)
- Quercetin promotes the reaction [p-Methoxy-N-methylphenethylamine results in increased mast cell degranulation], in Blood, Cell Line (PMID 27018130)
- allyl sulfide promotes the reaction [[Quercetin co-treated with Iron] results in increased membrane lipid catabolic process], in Liver (PMID 1756517)
- Glutathione inhibits the reaction [[Quercetin co-treated with Copper] results in increased membrane lipid catabolic process], in Liver (PMID 1756517)
- Glutathione inhibits the reaction [[Quercetin co-treated with Iron] results in increased membrane lipid catabolic process], in Liver (PMID 1756517)
- Mannitol inhibits the reaction [[Quercetin co-treated with Copper] results in increased membrane lipid catabolic process], in Liver (PMID 1756517)
- Mannitol inhibits the reaction [[Quercetin co-treated with Iron] results in increased membrane lipid catabolic process], in Liver (PMID 1756517)
- Quercetin affects the reaction [Doxorubicin results in increased membrane lipid catabolic process], in Myocytes, Cardiac (PMID 30636491)
- [Quercetin co-treated with Copper] results in increased membrane lipid catabolic process, in Liver (PMID 1756517)
- [Quercetin co-treated with Iron] results in increased membrane lipid catabolic process, in Liver (PMID 1756517)
- Quercetin inhibits the reaction [Colchicine results in increased membrane lipid catabolic process], in Brain (PMID 18980205)
- Quercetin inhibits the reaction [Cyclophosphamide results in increased membrane lipid catabolic process], in Cerebral Cortex (PMID 35906875)
- Quercetin inhibits the reaction [Cyclophosphamide results in increased membrane lipid catabolic process], in Hippocampus (PMID 35906875)
- Quercetin inhibits the reaction [[Cyclophosphamide results in increased membrane lipid catabolic process] which results in increased abundance of Malondialdehyde], in Brain (PMID 37419146)
- Quercetin inhibits the reaction [Haloperidol results in increased membrane lipid catabolic process], in Brain (PMID 12669184)
- Quercetin inhibits the reaction [Haloperidol results in increased membrane lipid catabolic process], in Prosencephalon (PMID 12763102)
- Quercetin inhibits the reaction [Reserpine results in increased membrane lipid catabolic process], in Brain (PMID 14685008)
- Quercetin inhibits the reaction [Rotenone results in increased membrane lipid catabolic process], in Corpus Striatum (PMID 35337893)
- Quercetin results in decreased membrane lipid catabolic process, in Stomach (PMID 11350494)
- Quercetin inhibits the reaction [Sodium Fluoride results in decreased memory] (PMID 39613240)
- Quercetin inhibits the reaction [lipopolysaccharide, Escherichia coli O111 B4 results in increased microglial cell proliferation], in Prefrontal Cortex (PMID 38246289)
- Quercetin inhibits the reaction [Food Additives results in increased micronucleus organization], in Erythrocytes (PMID 16758767)
- Quercetin inhibits the reaction [Atorvastatin results in increased mitochondrial DNA replication], in Heart, Heart Ventricles, Myocardium (PMID 21775390)
- Quercetin inhibits the reaction [Atorvastatin results in increased mitochondrial DNA replication], in Muscle, Skeletal (PMID 21775390)
- Quercetin affects mitochondrial permeability transition pore complex, in Liver, Mitochondria (PMID 24026541)
- [Quercetin co-treated with Polylactic Acid-Polyglycolic Acid Copolymer] inhibits the reaction [Ethanol results in decreased mitochondrion organization], in Stomach, Mitochondria (PMID 22257724)
- Quercetin inhibits the reaction [Cadmium Chloride results in decreased mitochondrion organization], in Frontal Lobe, Mitochondria (PMID 27389774)
- Quercetin inhibits the reaction [Cadmium Chloride results in decreased mitochondrion organization], in Hippocampus, Mitochondria (PMID 27389774)
- Quercetin inhibits the reaction [[[Streptozocin co-treated with Dietary Fats] affects monoatomic ion homeostasis] which results in decreased abundance of Potassium], in Serum (PMID 34922902)
- Quercetin inhibits the reaction [[[Streptozocin co-treated with Dietary Fats] affects monoatomic ion homeostasis] which results in decreased abundance of Sodium], in Serum (PMID 34922902)
- Quercetin inhibits the reaction [Vincristine results in decreased myelination], in Sciatic Nerve, Axons (PMID 33038355)
- Quercetin inhibits the reaction [Cadmium Chloride results in decreased myelin maintenance], in Frontal Lobe, Mitochondria (PMID 27389774)
- Quercetin inhibits the reaction [Cadmium Chloride results in decreased myelin maintenance], in Hippocampus, Mitochondria (PMID 27389774)
- Quercetin affects N-acetylneuraminate metabolic process, in Esophagus (PMID 18547560)
- [Quercetin affects N-acetylneuraminate metabolic process] which results in increased abundance of N-Acetylneuraminic Acid, in Esophagus (PMID 18547560)
- [Quercetin co-treated with Polylactic Acid-Polyglycolic Acid Copolymer] inhibits the reaction [Ethanol results in increased NADH dehydrogenase (ubiquinone) activity], in Stomach, Mitochondria (PMID 22257724)
- Quercetin inhibits the reaction [Cadmium Chloride results in decreased NADH dehydrogenase (ubiquinone) activity], in Frontal Lobe, Mitochondria (PMID 27389774)
- Quercetin inhibits the reaction [Cadmium Chloride results in decreased NADH dehydrogenase (ubiquinone) activity], in Hippocampus, Mitochondria (PMID 27389774)
- Quercetin analog results in increased necrotic cell death, in Neuroglia, Cell Line, Tumor (PMID 22275840)
- Quercetin inhibits the reaction [Ciprofloxacin results in increased necrotic cell death], in Kidney (PMID 25929518)
- Quercetin inhibits the reaction [Diethylhexyl Phthalate results in increased necrotic cell death], in Seminiferous Tubules, Spermatogonia (PMID 25882133)
- Quercetin inhibits the reaction [difenoconazole results in increased necrotic cell death], in Liver (PMID 28679351)
- Quercetin inhibits the reaction [Air Pollutants, Occupational results in increased negative regulation of cell population proliferation], in Fetus, Mesenchymal Stem Cells (PMID 37467934)
- Quercetin inhibits the reaction [Air Pollutants, Occupational results in increased negative regulation of fat cell differentiation], in Fetus, Mesenchymal Stem Cells (PMID 37467934)
- Quercetin inhibits the reaction [Levetiracetam results in increased negative regulation of follicle-stimulating hormone secretion], in Blood, Serum (PMID 37098359)
- Quercetin inhibits the reaction [Levetiracetam results in increased negative regulation of glutathione biosynthetic process], in Testis (PMID 37098359)
- Polylactic Acid-Polyglycolic Acid Copolymer promotes the reaction [Quercetin inhibits the reaction [Chlorpyrifos results in increased negative regulation of glutathione peroxidase activity]], in Liver (PMID 29667781)
- Quercetin inhibits the reaction [Chlorpyrifos results in increased negative regulation of glutathione peroxidase activity], in Liver (PMID 29667781)
- Quercetin inhibits the reaction [cypermethrin results in increased negative regulation of glutathione peroxidase activity], in Lung (PMID 35876585)
- Quercetin inhibits the reaction [Glyphosate results in increased negative regulation of glutathione peroxidase activity], in Liver (PMID 30821249)
- Quercetin results in increased negative regulation of heart rate, in Heart (PMID 16331104)
- Polylactic Acid-Polyglycolic Acid Copolymer promotes the reaction [Quercetin inhibits the reaction [Chlorpyrifos results in increased negative regulation of immunoglobulin production]], in Blood (PMID 29667781)
- Quercetin inhibits the reaction [Chlorpyrifos results in increased negative regulation of immunoglobulin production], in Blood (PMID 29667781)
- [Quercetin binds to Iron] which results in increased negative regulation of iron ion transmembrane transport, in Duodenum, Intestinal Mucosa (PMID 25058155)
- Polylactic Acid-Polyglycolic Acid Copolymer promotes the reaction [Quercetin inhibits the reaction [Chlorpyrifos results in increased negative regulation of leukocyte migration]], in Immune System (PMID 29667781)
- Quercetin inhibits the reaction [Chlorpyrifos results in increased negative regulation of leukocyte migration], in Immune System (PMID 29667781)
- Quercetin inhibits the reaction [Levetiracetam results in increased negative regulation of luteinizing hormone secretion], in Blood, Serum (PMID 37098359)
- Quercetin inhibits the reaction [Doxorubicin results in increased negative regulation of membrane potential], in Myocytes, Cardiac (PMID 30636491)
- YWHAG protein promotes the reaction [Quercetin inhibits the reaction [Doxorubicin results in increased negative regulation of membrane potential]], in Myocytes, Cardiac (PMID 30636491)
- Quercetin inhibits the reaction [Levetiracetam results in increased negative regulation of mitochondrial membrane potential], in Testis, Spermatozoa, Mitochondria (PMID 37098359)
- Quercetin results in increased negative regulation of mitotic cell cycle, in Lung, Cell Line, Tumor (PMID 16618767)
- Quercetin inhibits the reaction [erastin results in increased negative regulation of myelination], in Oligodendrocyte Precursor Cells (PMID 37230155)
- TF protein inhibits the reaction [Quercetin inhibits the reaction [erastin results in increased negative regulation of myelination]], in Oligodendrocyte Precursor Cells (PMID 37230155)
- Quercetin results in increased negative regulation of nitric oxide biosynthetic process, in Kidney (PMID 29474904)
- Quercetin inhibits the reaction [Air Pollutants, Occupational results in increased negative regulation of osteoblast differentiation], in Fetus, Mesenchymal Stem Cells (PMID 37467934)
- Quercetin inhibits the reaction [[Cyclophosphamide results in increased negative regulation of serotonin biosynthetic process] which results in decreased abundance of Serotonin], in Brain (PMID 37419146)
- Polylactic Acid-Polyglycolic Acid Copolymer promotes the reaction [Quercetin inhibits the reaction [Chlorpyrifos results in increased negative regulation of superoxide dismutase activity]], in Liver (PMID 29667781)
- Quercetin inhibits the reaction [Chlorpyrifos results in increased negative regulation of superoxide dismutase activity], in Liver (PMID 29667781)
- Quercetin inhibits the reaction [cypermethrin results in increased negative regulation of superoxide dismutase activity], in Lung (PMID 35876585)
- Quercetin inhibits the reaction [Dietary Fats results in increased negative regulation of superoxide dismutase activity], in Erythrocytes (PMID 30372826)
- Quercetin inhibits the reaction [Glyphosate results in increased negative regulation of superoxide dismutase activity], in Liver (PMID 30821249)
- Quercetin inhibits the reaction [[Vehicle Emissions results in increased abundance of Particulate Matter] which results in increased negative regulation of superoxide dismutase activity], in Kidney Cortex (PMID 34751495)
- Quercetin inhibits the reaction [Levetiracetam results in increased negative regulation of testosterone secretion], in Blood, Serum (PMID 37098359)
- Quercetin inhibits the reaction [[Oxygen deficiency co-treated with Glucose deficiency] inhibits the reaction [Carbachol results in increased negative regulation of vasoconstriction]], in Penis (PMID 23758074)
- Quercetin results in increased negative regulation of vasoconstriction, in Aorta, Thoracic (PMID 22488414)
- Quercetin inhibits the reaction [Fructose results in decreased nitric oxide biosynthetic process], in Kidney (PMID 19605544)
- Quercetin inhibits the reaction [IL1B protein results in increased nitric oxide biosynthetic process], in Pancreas, Cell Line, Tumor (PMID 22221676)
- Quercetin inhibits the reaction [Lipopolysaccharides results in increased nitric oxide biosynthetic process], in Myoblasts, Cardiac, Cell Line (PMID 22685622)
- Quercetin inhibits the reaction [manganese chloride results in increased nitric oxide biosynthetic process], in Brain (PMID 28040552)
- Quercetin inhibits the reaction [manganese chloride results in increased nitric oxide biosynthetic process], in Testis (PMID 28040552)
- Quercetin inhibits the reaction [manganese chloride results in increased nitric oxide biosynthetic process], in Epididymis (PMID 28040552)
- Quercetin inhibits the reaction [Paraquat results in increased nitric oxide biosynthetic process], in Lung (PMID 20600150)
- Quercetin inhibits the reaction [Streptozocin results in decreased nitric oxide biosynthetic process], in Penis (PMID 21664865)
- Quercetin inhibits the reaction [Streptozocin results in increased nitric oxide biosynthetic process], in Aorta (PMID 26690102)
- Quercetin inhibits the reaction [17-(dimethylaminoethylamino)-17-demethoxygeldanamycin inhibits the reaction [Lipopolysaccharides results in increased nitric oxide metabolic process]], in Plasma (PMID 27224288)
- Quercetin inhibits the reaction [[Cyclophosphamide affects nitric oxide metabolic process] which results in increased abundance of Nitric Oxide], in Kidney (PMID 34748891)
- Quercetin inhibits the reaction [[Cyclophosphamide affects nitric oxide metabolic process] which results in increased abundance of Nitric Oxide], in Liver (PMID 34748891)
- Quercetin inhibits the reaction [Hydrogen Peroxide inhibits the reaction [[beta-glycerophosphoric acid co-treated with Ascorbic Acid co-treated with Dexamethasone] results in increased osteoblast development]], in Fetus, Skull, Cells, Cultured (PMID 27028516)
- Quercetin affects ovarian follicle atresia, in Ovarian Follicle (PMID 32666839)
- Quercetin inhibits the reaction [Doxorubicin results in increased ovarian follicle atresia], in Ovarian Follicle (PMID 32666839)
- Quercetin affects ovarian follicle development, in Ovarian Follicle (PMID 32666839)
- Quercetin inhibits the reaction [[Doxorubicin results in decreased ovarian follicle development] which results in decreased ovarian follicle endowment], in Ovarian Follicle (PMID 32666839)
- Quercetin affects ovarian follicle endowment, in Ovarian Follicle (PMID 32666839)
- Quercetin inhibits the reaction [Doxorubicin results in decreased ovarian follicle endowment], in Ovarian Follicle (PMID 32666839)
- Quercetin inhibits the reaction [Rotenone results in decreased oxidative phosphorylation], in Corpus Striatum (PMID 35337893)
- Quercetin inhibits the reaction [Ceruletide results in increased pancreatic amylase secretion], in Plasma (PMID 26873426)
- Quercetin inhibits the reaction [Dietary Fats promotes the reaction [Ceruletide results in increased pancreatic amylase secretion]], in Plasma (PMID 26873426)
- Pertussis Toxin inhibits the reaction [[p-Methoxy-N-methylphenethylamine co-treated with Quercetin] results in increased phosphatidylinositol catabolic process], in Basophils, Cell Line, Tumor (PMID 9590266)
- Pertussis Toxin inhibits the reaction [[[p-Methoxy-N-methylphenethylamine co-treated with Quercetin] results in increased phosphatidylinositol catabolic process] which results in increased abundance of Inositol Phosphates], in Basophils, Cell Line, Tumor (PMID 9590266)
- [p-Methoxy-N-methylphenethylamine co-treated with Quercetin] results in increased phosphatidylinositol catabolic process, in Basophils, Cell Line, Tumor (PMID 9590266)
- [[p-Methoxy-N-methylphenethylamine co-treated with Quercetin] results in increased phosphatidylinositol catabolic process] which results in increased abundance of Inositol Phosphates, in Basophils, Cell Line, Tumor (PMID 9590266)
- Quercetin inhibits the reaction [Cadmium results in increased phospholipid biosynthetic process], in Heart (PMID 23543441)
- Quercetin inhibits the reaction [Lipopolysaccharides results in decreased phospholipid homeostasis], in Brain (PMID 11401418)
- Quercetin inhibits the reaction [[Lipopolysaccharides results in decreased phospholipid homeostasis] which results in decreased abundance of Phospholipids], in Brain (PMID 11401418)
- Quercetin inhibits the reaction [[Petroleum results in increased abundance of Volatile Organic Compounds] which affects placenta development], in Placenta (PMID 38387710)
- Quercetin results in decreased plasma membrane bounded cell projection morphogenesis, in Endometrium, Epithelium (PMID 28431985)
- Quercetin inhibits the reaction [Fructose results in increased positive regulation of adipose tissue development], in Body Regions (PMID 24491314)
- Quercetin inhibits the reaction [Fructose results in decreased positive regulation of ammonia assimilation cycle], in Hypothalamus (PMID 24491314)
- Quercetin inhibits the reaction [aluminum lactate results in increased positive regulation of apoptotic DNA fragmentation], in Hippocampus (PMID 26944603)
- BMI1 protein promotes the reaction [Quercetin inhibits the reaction [Doxorubicin results in increased positive regulation of apoptotic process]], in Myoblasts, Cardiac, Cell Line (PMID 24902966)
- Quercetin inhibits the reaction [Cadmium Chloride results in increased positive regulation of apoptotic process], in Kidney (PMID 38071864)
- Quercetin inhibits the reaction [Cyclophosphamide results in increased positive regulation of apoptotic process], in Brain (PMID 37419146)
- Quercetin inhibits the reaction [Doxorubicin results in increased positive regulation of apoptotic process], in Myoblasts, Cardiac, Cell Line (PMID 24902966)
- Quercetin inhibits the reaction [estradiol 3-benzoate results in increased positive regulation of apoptotic process], in Seminiferous Tubules, Germ Cells (PMID 24316378)
- Quercetin inhibits the reaction [Glucose results in increased positive regulation of apoptotic process], in Ganglia, Spinal, Neurons, Cells, Cultured (PMID 23770986)
- Quercetin inhibits the reaction [Sodium Nitrite results in increased positive regulation of apoptotic process], in Liver (PMID 28000380)
- Quercetin inhibits the reaction [Sodium Nitrite results in increased positive regulation of apoptotic process], in Lung (PMID 28000380)
- Quercetin inhibits the reaction [Sodium Nitrite results in increased positive regulation of apoptotic process], in Kidney (PMID 28000380)
